Pathway figure: Putative biosynthesis pathway of limonin
Paper: Selection of Reference Genes in Evodia rutaecarpa var. officinalis and Expression Patterns of Genes Involved in Its Limonin Biosynthesis. Yu Zhou, et al. Plants (Basel). 2023 Sep;12(18):3197. PMC10534417, F1
Possible Homo sapiens genes, matched automatically to the figure's text: MVK, HMGCR, MVD, KLHL27

Caption: The putative biosynthesis pathway of limonin. (DXS: 1-deoxy-D-xylulose-5-phosphate synthase. DXR: 1-deoxy-D-xylulose-5-phosphate reductoisomerase. ISPD: 2-C-methyl-D-erythritol4-phosphate cytidylyltransferase. ISPE: 4-diphosphocytidyl-2-C-methyl-D-erythritol kinase. ISPF: 2-C-methyl-D-erythritol 2,4-cyclodiphosphate synthase. ISPG: (E)-4-hydroxy-3-methylbut-2-enyl-diphosphate synthase. ISPH: 4-hydroxy-3-methylbut-2-en-1-yl diphosphate reductase. FPS/GPS: Geranyl pyrophosphate synthetase/Farnesyl pyrophosphate synthetase. ACAT: acetyl-CoA C-acetyltransferase. HMGCS: hydroxymethylglutaryl-CoA synthase. HMGCR: hydroxymethylglutaryl-CoA reductase. MVK: mevalonate kinase. MVAK: phosphomevalonate kinase. MVD: diphosphomevalonate decarboxylase. IDI: isopentenyl-diphosphate Delta-isomerase. SQS: squalene synthase. SQE: squalene epoxidase. CYP450: cytochromeP450). The full sequences of all the genes are available in the Supplementary Materials.
